Alternate Carbon source in Escherichia coli UM146
Subsystem of iUMN146_1321, a genome-scale metabolic model of Escherichia coli UM146. It holds 3 reactions and 5 genes.

1. D Galactosamine transport via PEPPyr  periplasm (GALAMPTSpp)
   D Galactosamine [periplasm] + Phosphoenolpyruvate [cytosol] -> D Galactosamine 6 phosphate [cytosol] + Pyruvate [cytosol]
   Genes: UM146_00680 and UM146_00660 and UM146_00655 and UM146_00650

2. N Acetyl D Galactosamine 6 phosphate isomerase (GALAM6PISO), EC 5.3.1.-
   D Galactosamine 6 phosphate + H2O -> Ammonium + D-Tagatose 6-phosphate  (cytosol)
   Genes: UM146_00645

3. D Galactosamine 6 phosphate isomerase (ACGAL6PISO)
   N Acetyl D galactosamine 6 phosphate + H2O -> D Galactosamine 6 phosphate + Ammonium  (cytosol)
   Genes: UM146_00645

Genes: UM146_00680, UM146_00660, UM146_00655, UM146_00650, UM146_00645